FBXW7 (Homo sapiens): relations recorded in PhosphoSitePlus

FBXW7 has its phosphorylation controlled by AKT1 [PMID 21147854, 21620836]; ATM [PMID 17525332, 26774286]; MAPK1 [PMID 22399798, 22608923, 25753158, 31152129, 32457290, 33271455 and 1 more]; MAPK3 [PMID 22399798, 22608923, 25753158, 31152129, 32457290, 33271455 and 1 more]; PLK2 [PMID 22399798, 34992218]; PRKCA [PMID 20815813, 28850619]; PRKCI [PMID 20815813, 28850619]; SGK1 [PMID 21147854, 21620836].